Regulated entity: CD19
Type: protein
Organism: Homo sapiens
Identifier: P15391
Protein name: B-lymphocyte antigen CD19

Curated causal relations that act on it:
CR2 (Complement receptor type 2) up-regulates the activity of CD19 by binding.
  Evidence (PMID 31732528; Homo sapiens, B-lymphocyte): Complement receptor type 2 (CR2)/CD21 plays a key role in the development of high-affinity Abs and long-lasting memory to foreign Ags. When CR2 is bound by its primary C3 activation fragment–derived ligand, designated C3d, it coassociates with CD19 on B cells to amplify BCR signaling.

ABL1 (Tyrosine-protein kinase ABL1) up-regulates the activity of CD19 by phosphorylation at Tyr508 (EDMRGILyAAPQLRS).
  Evidence (PMID 11120811; Mus musculus): The results revealed that only tyrosine (Y)490 of CD19 was phosphorylated by c-Abl.

LYN (Tyrosine-protein kinase Lyn) up-regulates the activity of CD19 by phosphorylation at Tyr531 (HEEDADSyENMDNPD), Tyr500 (TSLGSQSyEDMRGIL).
  Evidence (PMID 10933394; Mus musculus, B-lymphocyte): Experiments with purified proteins demonstrated that CD19-Y513 was Lyn's initial phosphorylation and binding site. This led to processive phosphorylation of CD19-Y482, which recruited a second Lyn molecule, allowing for transphosphorylation and amplification of Lyn activation Tyrosine phosphorylation of CD19 following BCR and/or CD19 ligation provides Src homology 2 (SH2) recognition motifs that recruit regulatory molecules to the cell surface. CD19 dually phosphorylated at CD19–Y482 and CD19–Y513 binds the tandem SH2 domains of phosphatidylinositol 3-kinase (PI 3-kinase) p85 subuni
  Evidence (PMID 25673924; Mus musculus, B-lymphocyte): CD19 has an extracellular region containing two C2-type Ig-like domains and a cytoplasmic region of ~240 amino acids with 9 conserved tyrosine residues24. Lyn, a Src-family protein tyrosine kinase member, is the dominant kinase that phosphorylates CD19 upon stimulation. Once tyrosyl-phosphorylated, CD19 serves as a membrane-bound adaptor protein for Src homology 2-containing signaling molecules such as Lyn, Vav, and phosphatidylinositol 3-kinase, which further mediate downstream activation cascades.

LYN (Tyrosine-protein kinase Lyn) up-regulates CD19 by phosphorylation at Tyr531 (HEEDADSyENMDNPD), Tyr500 (TSLGSQSyEDMRGIL).
  Evidence (PMID 10933394; Homo sapiens): Experiments with purified proteins demonstrated that cd19-y513 was lyn's initial phosphorylation and binding site. This led to processive phosphorylation of cd19-y482, which recruited a second lyn molecule, allowing for transphosphorylation and amplification of lyn activation.

blinatumomab (antibody) down-regulates the activity of CD19 by binding.
  Evidence (PMID 25883042; Homo sapiens, acute lymphoblastic leukemia cell): Blinatumomab, a bispecific antibody construct targeting CD19, is the most advanced member of bispecific T-cell engager (BiTE®) molecules.Blinatumomab recently gained approval in the United States by the U.S. Food and Drug Administration for treatment of Philadelphia chromosome-negative B-precursor relapsed/refractory acute lymphoblastic leukemia.